Pathway figure: Mechanism of ROCK1 promoting tumor cell migration, invasion and progression in NSCLC
Paper: ROCK1 promotes migration and invasion of non-small-cell lung cancer cells through the PTEN/PI3K/FAK pathway. Changpeng Hu, et al. Int J Oncol. 2019 Oct;55(4):833-844. PMC6741846, F6

Caption: Mechanism of ROCK1 promoting tumor cell migration, invasion and progression in NSCLC. ROCK1 reduces the activation/phosphorylation of PTEN and then phosphorylates PI3K/AKT, resulting in FAK phosphorylation and leading to accelerated cell migration/invasion and promotion of NSCLC progression. ROCK1, Rho-associated protein kinase 1; NSCLC, non-small-cell lung cancer; PTEN, phosphatase and tensin homolog; PI3K, phosphoinositide 3 kinase; FAK, focal adhesion kinase.
